# transmembrane protein 222
KEGG ortholog K20726
Symbol: TMEM222

[Pathways]
  MAPK signaling pathway - plant (map04016)

[Diseases]
  Syndromic neurodevelopmental disorder (H02459)

[Genes in model organisms]
  Homo sapiens (human): TMEM222
  Mus musculus (house mouse): Tmem222
  Drosophila melanogaster (fruit fly): CG8372
  Caenorhabditis elegans (nematode): H20J04.6
  Arabidopsis thaliana (thale cress): RTE1, RTH
  Rattus norvegicus (rat): Tmem222
  Danio rerio (zebrafish): tmem222a, tmem222b
  Oryza sativa japonica (Japanese rice): 4325934, 4334443, 4339461

[References]
  Resnick JS et al. REVERSION-TO-ETHYLENE SENSITIVITY1, a conserved gene that regulates ethylene receptor function in Arabidopsis. Proc Natl Acad Sci U S A 103:7917-22 (2006) doi:10.1073/pnas.0602239103
  Resnick JS et al. Involvement of RTE1 in conformational changes promoting ETR1 ethylene receptor signaling in Arabidopsis. Plant J 56:423-31 (2008) doi:10.1111/j.1365-313X.2008.03615.x
